LYPLA2: pathway-derived functional interactions
Reactome functional interaction network. Organism: Homo sapiens.

LYPLA2 acts on [catalysis] GAP43.